Organism: Homo sapiens
Modification: dephosphorylation

Substrates and sites (the sources may list a subunit or partner of the modifying enzyme):
- H2AX: Ser140 [DEPOD; PMID 17074886]
- USP7: Ser18 [SIGNOR; PMID 22361354]

Enzyme: PPM1G
Protein name: Protein phosphatase 1G